BioModels BIOMD0000000194: Ibrahim2008_Cdc20_Sequestring_Template_Model

Organism: Homo sapiens
Publication: PMID 18295960
Annotated as: Reactome REACT_2137.2, GO:0007094, KEGG hsa04110

Biophysical Chemistry 134 (2008) 93-100
Mad2 binding is not sufficient for complete Cdc20 sequestering in mitotic transition control (an in silico study)
Bashar Ibrahim, Peter Dittrich, Stephan Diekmann, Eberhard Schmitt

Compartments: Cytoplasm (size 1) GO:0005737

Species
- Mad1:C-Mad2: symbol Mad1_CMad2; initial 5e-08; UniProt Q9Y6D9 MAD1L1; UniProt Q13257 MAD2L1
- O-Mad2: symbol OMad2; initial 1.5e-07; UniProt Q13257 MAD2L1. Open conformation of Mad2
- Mad1:C-Mad2:O-Mad2*: symbol Mad1_CMad2_OMad2; initial 0; UniProt Q9Y6D9 MAD1L1; UniProt Q13257 MAD2L1
- Cdc20: initial 2.2e-07; UniProt Q12834 CDC20
- Cdc20:C-Mad2: symbol Cdc20_CMad2; initial 0; UniProt Q12834 CDC20; UniProt Q13257 MAD2L1

Reactions
1. R6: Mad1:C-Mad2 + O-Mad2 <=> Mad1:C-Mad2:O-Mad2*
   rate = Cytoplasm * (u * alpha_T * Mad1_CMad2 * OMad2 - beta_T * Mad1_CMad2_OMad2)
   GO:0006461, GO:0043241, GO:0032092
2. R7: Mad1:C-Mad2:O-Mad2* + Cdc20 => Mad1:C-Mad2 + Cdc20:C-Mad2
   rate = Cytoplasm * u * gamma_T * Mad1_CMad2_OMad2 * Cdc20
   GO:0006461, GO:0032092
3. R8: Cdc20:C-Mad2 => Cdc20 + O-Mad2
   rate = Cytoplasm * eta_T * Cdc20_CMad2
   GO:0043241

Parameters
eta_T = 0.01 per second; gamma_T = 1e+09  liter per mole per second; alpha_T = 200000  liter per mole per second; beta_T = 0.2 per second; u = 1; const_val_0 = 0; const_val_1 = 1

Events
- Microtubule attachment: when time > 2000, set u = const_val_0